EC 3.1.1.73: feruloyl esterase (BRENDA) (part 9 of 13)
Reaction: feruloyl-polysaccharide + H2O = ferulate + Polysaccharide

Sang, S.L.; Li, G.; Hu, X.P.; Liu, Y.H. Molecular cloning, overexpression and characterization of a novel feruloyl esterase from a soil metagenomic library (2011), J. Mol. Microbiol. Biotechnol., 20, 196-203.
Organisms: uncultured bacterium
Protein: E7DJY5 (gene estF27)
Substrates and products: 4-nitrophenyl acetate + H2O -> 4-nitrophenol + acetate; 4-nitrophenyl butyrate + H2O -> 4-nitrophenol + butyrate; 4-nitrophenyl decanoate + H2O -> 4-nitrophenol + decanoate; 4-nitrophenyl ferulate + H2O -> 4-nitrophenol + ferulate; 4-nitrophenyl octanoate + H2O -> 4-nitrophenol + octanoate; methyl 4-coumarate + H2O -> 4-coumaric acid + methanol; methyl ferulate + H2O -> ferulic acid + methanol; methyl sinapate + H2O -> sinapic acid + methanol
Metals and ions: Co2+ (no activation at 1 mM, 11% at 5 mM, but 30% inhibition at 10 mM); Fe3+ (23% activation at 1 mM, 13% at 5 mM, 78% inhibition at 10 mM); Mg2+ (22% activation at 1 mM, 6% at 10 mM)
Inhibitors (-): Al3+ (8% inhibition at 1 mM, 25% inhibition at 10 mM); Co2+ (no activation at 1 mM, 11% at 5 mM, but 30% inhibition at 10 mM); Cu2+ (70% inhibition at 1 mM, complete inhibition at 5-10 mM); Fe3+ (23% activation at 1 mM, 13% at 5 mM, 78% inhibition at 10 mM); Mn2+ (10% inhibition at 1 mM, 26% inhibition at 10 mM); Zn2+ (24% inhibition at 1 mM, 61% inhibition at 10 mM)
KM: 0.158 mM for 4-nitrophenyl butyrate (pH 6.8, 40°C); 0.261 mM for 4-nitrophenyl acetate (pH 6.8, 40°C); 0.5 mM for 4-nitrophenyl ferulate (pH 6.8, 40°C); 0.56 mM for methyl sinapate (pH 6.8, 40°C); 0.83 mM for methyl ferulate (pH 6.8, 40°C); 1.25 mM for methyl 4-coumarate (pH 6.8, 40°C)
kcat: 7.5 s-1 for methyl 4-coumarate (pH 6.8, 40°C); 16.2 s-1 for methyl sinapate (pH 6.8, 40°C); 19.1 s-1 for methyl ferulate (pH 6.8, 40°C); 19.7 s-1 for 4-nitrophenyl ferulate (pH 6.8, 40°C); 63.2 s-1 for 4-nitrophenyl acetate (pH 6.8, 40°C); 203.2 s-1 for 4-nitrophenyl butyrate (pH 6.8, 40°C)
kcat/KM: 23.1 mM-1 s-1 for methyl ferulate (pH 6.8, 40°C); 28.9 mM-1 s-1 for methyl sinapate (pH 6.8, 40°C); 39.4 mM-1 s-1 for 4-nitrophenyl ferulate (pH 6.8, 40°C); 242 mM-1 s-1 for 4-nitrophenyl acetate (pH 6.8, 40°C); 681.5 mM-1 s-1 for methyl 4-coumarate (pH 6.8, 40°C); 1286 mM-1 s-1 for 4-nitrophenyl butyrate (pH 6.8, 40°C)
Specific activity: 0.84 µmol/min/mg (recombinant enzyme, substrate 4-nitrophenyl decanoate, pH 6.8, 40°C); 2.5 µmol/min/mg (recombinant enzyme, substrate methyl 4-coumarate, pH 6.8, 40°C); 7.3 µmol/min/mg (recombinant enzyme, substrate methyl ferulate, pH 6.8, 40°C); 9.1 µmol/min/mg (recombinant enzyme, substrate 4-nitrophenyl octanoate, pH 6.8, 40°C); 10.2 µmol/min/mg (recombinant enzyme, substrate methyl sinapate, pH 6.8, 40°C); 21.7 µmol/min/mg (recombinant enzyme, substrate 4-nitrophenyl ferulate, pH 6.8, 40°C); 136.5 µmol/min/mg (recombinant enzyme, substrate 4-nitrophenyl acetate, pH 6.8, 40°C); 219.1 µmol/min/mg (recombinant enzyme, substrate 4-nitrophenyl butyrate, pH 6.8, 40°C)
Function: EstF27 contains one conserved active site of pentapeptide motif G-X-S-XG, amino acid positions from 149 to 153, and a putative catalytic triad comprising His73, Asp123 and Ser151 in the G-X-S-X-G
pH optimum: 6.8
pH range: 4-10 (activity range, profile, overview)
Temperature optimum: 40 °C
pH stability: 5-10 (the type A feruloyl esterase EstF27 is stable in a broad pH range of 5.0-10.0 over 24 h, most stable at pH 6.5-8.0)
Thermal stability: 40 °C (80% of maximal activity after 192 h, pH 6.8); 45 °C (half-life is 72 h, inactivation after 96 h, pH 6.8); 50 °C (half-life is 7 h, pH 6.8); 55 °C (half-life is 0.08 h, inactivation after 0.5 h, pH 6.8)
Stability: the type A feruloyl esterase EstF27 retains more than 50% of its activity after 96 or 120 h incubation in the presence of 3 M KCl or 5 M NaCl
Cloning: gene estF27, cloning from a soil metagenomic library, DNA and amino acid sequence determination and analysis, phylogenetic analysis of EstF27
Names used: EstF27; FAE; type A feruloyl esterase

Harholt, J.; Bach, I.C.; Lind-Bouquin, S.; Nunan, K.J.; Madrid, S.M.; Brinch-Pedersen, H.; Holm, P.B.; Scheller, H.V. Generation of transgenic wheat (Triticum aestivum L.) accumulating heterologous endo-xylanase or ferulic acid esterase in the endosperm (2010), Plant Biotechnol. J., 8, 351-362.
Organisms: Aspergillus niger, no activity in Triticum aestivum
Protein: seeds [no activity in Triticum aestivum]
Cloning: expression in Triticum aestivum under the control of the endosperm-specific 1DX5 glutenin promoter, with and without the endoplasmic reticulum retention signal (Lys-Asp-Glu-Leu) KDEL, the transgenic plants accumulate recombinant ferulic acid esterase in the endosperm. No qualitative differences are observed whether KDEL is added or not [Aspergillus niger]
Names used: FAE [Aspergillus niger]; FAEA [Aspergillus niger]; ferulic acid esterase [Aspergillus niger]

Olivares-Hernandez, R.; Sunner, H.; Frisvad, J.C.; Olsson, L.; Nielsen, J.; Panagiotou, G. Combining substrate specificity analysis with support vector classifiers reveals feruloyl esterase as a phylogenetically informative protein group (2010), PLoS ONE, 5, e12781.
Organisms: Ascomycota
Protein: 34 strains, overview
Substrates and products: methyl 2-hydroxy cinnamate + H2O -> ?; methyl 3,4,5-trimethoxycinnamate + H2O -> ?; methyl 3,4-dihydroxy cinnamate + H2O -> ?; methyl 3-hydroxycinnamate + H2O -> ?; methyl 4-hydroxy-3,5-dimethoxycinnamate + H2O -> methanol + 4-hydroxy-3,5-dimethoxycinnamate; methyl 4-hydroxy-3-methoxybenzoate + H2O -> methanol + 4-hydroxy-3-methoxybenzoate; methyl 4-hydroxy-3-methoxycinnamate + H2O -> methanol + 4-hydroxy-3-methoxycinnamate; methyl 4-hydroxybenzoate + H2O -> methanol + 4-hydroxybenzoate; methyl 4-hydroxycinnamate + H2O -> methanol + 4-hydroxycinnamate; methyl 4-hydroxyphenylacetate + H2O -> methanol + 4-hydroxyphenylacetate; substrate specificity analysis of the Ascomycota family feruoyl esterases, comparisons and clustering, detailed overview
Function: evolution (phylogenetic DNA and amino acid sequence analysis of the Ascomycota family feruoyl esterases, comparisons and taxonomic classification, overview)
pH optimum: 5 (assay at)
Temperature optimum: 30 °C (assay at)
Cloning: phylogenetic DNA and amino acid sequence analysis of the Ascomycota family feruoyl esterases, comparisons and taxonomic classification, overview
Names used: FAE

Chen, S.K.; Wang, K.; Liu, Y.; Hu, X. Crystallization and preliminary X-ray analysis of a novel halotolerant feruloyl esterase identified from a soil metagenomic library (2012), Acta Crystallogr. Sect. F, 68, 767-770.
Organisms: uncultured bacterium
Protein: E7DJY5 (gene EstF27 from a soil metagenomic library from agricultural soil)
Substrates and products: 4-nitrophenyl ferulate + H2O -> 4-nitrophenol + ferulate
Specific activity: 21.7 µmol/min/mg (substrate 4-nitrophenyl ferulate, pH and temperature not specified in the publication)
Crystal structure: purified recombinant His-tagged enzyme, hanging drop vapour diffusion, 0.002 ml of 15 mg/ml protein in 200 mM NaCl, 10 mM HEPES, pH 7.5, 5 mM dithiothreitol, 10% glycerol, are mixed with 0.002 ml of reservoir solution containing 0.2 M ammonium sulfate, 26% PEG 4000, 0.1 M sodium cacodylate pH 6.5, 4% w/v benzamidine-HCl, and equilibration against 0.5 ml reservoir solution, 16°C, 2 weeks, method optimization, X-ray diffraction structure determination and analysis at 2.9 A resolution
Cloning: DNA and amino acid sequence determination and analysis, phylogenetic analysis, recombinant expression of His-tagged enzyme in Escherichia coli strain BL21(DE3)
Purification: recombinant His-tagged enzymefrom Escherichia coli strain BL21(DE3) by nickel affinity chromatography and ultrafiltration
Names used: EstF27; FAE; ferulic acid esterase

Wang, L.; Zhang, R.; Ma, Z.; Wang, H.; Ng, T. A feruloyl esterase (FAE) characterized by relatively high thermostability from the edible mushroom Russula virescens (2014), Appl. Biochem. Biotechnol., 172, 993-1003.
Organisms: Russula virescens
Substrates and products: 4-nitrophenyl butanoate + H2O -> 4-nitrophenol + butanoate; methyl 4-coumarate + H2O -> 4-coumarate + methanol; methyl caffeate + H2O -> caffeic acid + methanol; methyl ferulate + H2O -> ferulate + methanol (preferred substrate)
Metals and ions: the enzyme activity is not significantly affected by Mn2+ at 2.5 mM
Inhibitors (-): Al3+ (23% inhibition at 2.5 mM, 45% inhibition at 5 mM); Cd2+ (31% inhibition at 5 mM); Cu2+ (20% inhibition at 5 mM, 37% at 10 mM); Fe2+ (complete inhibition at 5 mM); Hg2+ (60% inhibition at 1.25 mM, about 70% inhibition at 2.5-10 mM); K+ (10% inhibition at 5 mM, 20% at 10 mM); Mg2+ (8.5% inhibition at 5 mM, 22% at 10 mM); Pb2+ (complete inhibition at 2.5 mM); Zn2+ (47% inhibition at 10 mM)
KM: 0.19 mM for methyl ferulate (pH 5.0, 50°C)
Function: evolution (feruloyl esterases are a subclass of the carboxylic acid esterases, E.C. 3.1.1.1, that are able to hydrolyze the ester bond between hydroxycinnamic acids and sugars present in the plant cell walls)
Source tissue: fruit body (fresh)
Subunits: monomer (1 * 62000)
Molecular weight: 62000 Da (gel filtration)
pH optimum: 5
pH range: 4-6 (75% of maximal activity at pH 4.0, maximal activity at pH 5.0, and 67% of maximal activity at pH 6.0, enzyme activity declined sharply above)
Temperature optimum: 50 °C
Temperature range: 20-90 °C (activity range, overview)
Thermal stability: 40-60 °C (purified native enzyme, 60 min, stable); 70 °C (purified native enzyme, 60 min, over 70% residual activity); 80 °C (purified native enzyme, 60 min, over 34% residual activity)
Purification: native enzyme 29.2fold from fruiting bodies by several steps of cation and anion exchange chromatography, and gel filtration
Names used: FAE; ferulic acid esterase

Esteban-Torres, M.; Reveron, I.; Mancheno, J.M.; de Las Rivas, B.; Munoz, R. Characterization of a feruloyl esterase from Lactobacillus plantarum (2013), Appl. Environ. Microbiol., 79, 5130-5136.
Organisms: Lactiplantibacillus plantarum
Protein: lp_0796 (F9UM18) (gene lp_0796)
Substrates and products: benzyl cinnamate + H2O -> benzyl alcohol + cinnamate; butyl acetate + H2O -> butanol + acetate; ethyl acetate + H2O -> ethanol + acetate; ethyl bromoacetate + H2O -> ethanol + bromoacetate; ethyl butanoate + H2O -> ethanol + butyrate; ethyl decanoate + H2O -> ethanol + decanoate; ethyl glycine + H2O -> ethanol + glycine; ethyl hexanoate + H2O -> ethanol + hexanoate; ethyl octanoate + H2O -> ethanol + octanoate; ethyl oleate + H2O -> ethanol + oleate; isobutyl acetate + H2O -> isobutanol + acetate; isopropenyl acetate + H2O -> isopropenol + acetate; methyl (4-hydroxymethyl)benzoate + H2O -> methanol + (4-hydroxymethyl)benzoate; methyl 4-coumarate + H2O -> 4-coumarate + methanol; methyl benzoate + H2O -> methanol + benzoate; methyl bromoacetate + H2O -> methanol + bromoacetate; methyl caffeate + H2O -> caffeic acid + methanol; methyl ferulate + H2O -> ferulate + methanol; methyl hydroxyacetate + H2O -> methanol + hydroxyacetate; methyl mandelate + H2O -> methanol + mandelate; methyl phenylacetate + H2O -> methanol + phenylacetate; methyl sinapinate + H2O -> sinapate + methanol; the enzyme Lp_0796 is an esterase that, among other substrates, is able to efficiently hydrolyze the four model substrates for feruloyl esterases. No or poor activity with vinyl octanoate, ethyl trifluoroacetate, rosmarinic acid, chlorogenic acid, and trilaurin; phenyl acetate + H2O -> phenol + acetate; propyl acetate + H2O -> propanol + acetate; triacetin + H2O -> ?; tributyrin + H2O -> ?; vinyl acetate + H2O -> vinyl alcohol + acetate; vinyl benzoate + H2O -> vinyl alcohol + benzoate; vinyl butanoate + H2O -> vinyl alcohol + butanoate; vinyl decanoate + H2O -> vinyl alcohol + decanoate; vinyl hexadecanoate + H2O -> vinyl alcohol + hexadecanoate; vinyl hexanoate + H2O -> vinyl alcohol + hexanoate; vinyl propanoate + H2O -> vinyl alcohol + propanoate; vinyl tetradecanoate + H2O -> vinyl alcohol + tetradecanoate; vinyl trimethylacetate + H2O -> vinyl alcohol + trimethylacetate
Metals and ions: the enzyme activity is not significantly affected by FeCl2, NiCl2, MnCl2, cysteine, CaCl2, MgCl2, DMSO, urea, and Triton X-100
Activators (+): the enzyme activity is not significantly affected by FeCl2, NiCl2, MnCl2, cysteine, CaCl2, MgCl2, DMSO, urea, and Triton X-100; Tween 20 (250% activation at 1 mM); Tween 80 (250% activation at 1 mM); ZnCl2 (155% activation at 1 mM)
Inhibitors (-): 2-mercaptoethanol; CuCl2; diethyldicarbonate; DTT (strong inhibition); EDTA; ethyl acetate; HgCl2 (strong inhibition); KCl; the enzyme activity is not significantly affected by FeCl2, NiCl2, MnCl2, cysteine, CaCl2, MgCl2, DMSO, urea, and Triton X-100; PMSF (strong inhibition); pyridoxal 5'-phosphate; SDS (strong inhibition)
Expression: up-regulated (the enzyme is induced by 3 mM methyl ferulate)
pH optimum: 7 (assay at)
Temperature optimum: 30-37 °C
Temperature range: 22-45 °C (marginal activity at 45°C)
Cloning: gene lp_0796, cloning in Escherichia coli strain DH10B, recombinant expression of His6-tagged enzyme in Escherichia coli strain BL21(DE3) from plasmid pURI3-TEV-0796
Names used: Lp_0796

Rashamuse, K.; Ronneburg, T.; Sanyika, W.; Mathiba, K.; Mmutlane, E.; Brady, D. Metagenomic mining of feruloyl esterases from termite enteric flora (2014), Appl. Microbiol. Biotechnol., 98, 727-737.
Organisms: uncultured bacterium
Protein: M9VR53, M9VTY8, M9VUD6, M9VUE0, M9VY17, M9VY20 (isolated from midgut of Trinervitermes trinervoides, collected from Komatipoort, Mpumalanga, South Africa, gene fae5; M9VR53: FAE4; isolated from midgut of Trinervitermes trinervoides, collected from Komatipoort, Mpumalanga, South Africa, gene fae4; M9VTY8: FAE3; isolated from midgut of Trinervitermes trinervoides, collected from Komatipoort, Mpumalanga, South Africa, gene fae3; M9VUD6: FAE2; isolated from midgut of Trinervitermes trinervoides, collected from Komatipoort, Mpumalanga, South Africa, gene fae2; M9VUE0: FAE7; isolated from midgut of Trinervitermes trinervoides, collected from Komatipoort, Mpumalanga, South Africa, gene fae7; M9VY17: FAE1; isolated from midgut of Trinervitermes trinervoides, collected from Komatipoort, Mpumalanga, South Africa, gene fae1; M9VY20: FAE6; isolated from midgut of Trinervitermes trinervoides, collected from Komatipoort, Mpumalanga, South Africa, gene fae6)
Substrates and products: ethyl ferulate + H2O -> ferulate + ethanol; methyl 4-coumarate + H2O -> 4-coumarate + methanol (low activity); methyl caffeate + H2O -> caffeic acid + methanol (low activity); methyl ferulate + H2O -> ferulate + methanol; methyl sinapinate + H2O -> sinapate + methanol (preferred substrate)
Function: evolution (the termite-derived isozymes form a distinct subclass of feroyl esterases); the catalytic triad is formed by Ser121, Asp215 and His244; the catalytic triad is formed by Ser123, Asp212 and His241; the catalytic triad is formed by Ser124, Asp215 and His244; the catalytic triad is formed by Ser125, Asp216 and His245; the catalytic triad is formed by Ser126, Asp215 and His244; the catalytic triad is formed by Ser128, Asp215 and His244; the catalytic triad is formed by Ser131, Asp222 and His251
pH optimum: 7
pH range: 6-8 (over 60% of maximal activity within this range); 6-7 (over 60% of maximal activity within this range); 7-8 (over 60% of maximal activity within this range)
Temperature optimum: 40 °C; 50 °C; 60 °C; 70 °C
Temperature range: 20-50 °C (activity range); 30-60 °C (activity range); 40-60 °C (activity range); 50-90 °C (activity range)
Thermal stability: 30 °C (recombinant enzyme, half-life is over 8 h); 30-50 °C (recombinant enzyme, half-life is over 8 h); 30-70 °C (recombinant enzyme, half-life is over 8 h); 30-40 °C (recombinant enzyme, half-life is over 8 h); 30-60 °C (recombinant enzyme, half-life is over 8 h); 40 °C (recombinant enzyme, half-life is 7 h); 50 °C (recombinant enzyme, half-life is 1.5 h); 50 °C (recombinant enzyme, half-life is below 1 h); 60 °C (recombinant enzyme, half-life is 6 h); 60 °C (recombinant enzyme, inactivation); 70 °C (recombinant enzyme, half-life is below 1 h); 70 °C (recombinant enzyme, inactivation); 80 °C (recombinant enzyme, half-life is 2.5 h); 80 °C (recombinant enzyme, inactivation)
Cloning: gene fae1, DNA and amino acid sequence determination and analysis, sequence comparisons and phylogenetic analysis, subcloning in Escherichia coli strain DH5alpha, heterologous expression in Escherichia coli strain BL21(DE3); gene fae2, DNA and amino acid sequence determination and analysis, sequence comparisons and phylogenetic analysis, subcloning in Escherichia coli strain DH5alpha, heterologous expression in Escherichia coli strain BL21(DE3); gene fae3, DNA and amino acid sequence determination and analysis, sequence comparisons and phylogenetic analysis, subcloning in Escherichia coli strain DH5alpha, heterologous expression in Escherichia coli strain BL21(DE3); gene fae4, DNA and amino acid sequence determination and analysis, sequence comparisons and phylogenetic analysis, subcloning in Escherichia coli strain DH5alpha, heterologous expression in Escherichia coli strain BL21(DE3); gene fae5, DNA and amino acid sequence determination and analysis, phylogenetic analysis, subcloning in Escherichia coli strain DH5alpha, heterologous expression in Escherichia coli strain BL21(DE3); gene fae6, DNA and amino acid sequence determination and analysis, phylogenetic analysis, subcloning in Escherichia coli strain DH5alpha, heterologous expression in Escherichia coli strain BL21(DE3); gene fae7, DNA and amino acid sequence determination and analysis, phylogenetic analysis, subcloning in Escherichia coli strain DH5alpha, heterologous expression in Escherichia coli strain BL21(DE3)
Names used: FAE1; FAE2; FAE3; FAE4; FAE5; FAE6; FAE7

Zhang, S.B.; Pei, X.Q.; Wu, Z.L. Multiple amino acid substitutions significantly improve the thermostability of feruloyl esterase A from Aspergillus niger (2012), Biores. Technol., 117, 140-147.
Organisms: Aspergillus niger, Aspergillus niger CIB 423.1
Protein: faeA (O42807) [Aspergillus niger, Aspergillus niger CIB 423.1]
Substrates and products: methyl ferulate + H2O -> methanol + ferulate [Aspergillus niger, Aspergillus niger CIB 423.1]
KM: 3.65 mM for methyl ferulate (mutant D93G/S187F, pH 6.4, 40°C) [Aspergillus niger]; 3.96 mM for methyl ferulate (mutant L14F/T35I/K37I/T57I/T63I/A140T/Q121H/S163T/Q177H/V178A/Q185R, pH 6.4, 40°C) [Aspergillus niger]; 4.08 mM for methyl ferulate (mutant L14F/T35I/K37I/T57I/T63I/A140T/Q121H/S163T/Q177H/V178A/Q185R/C235S, pH 6.4, 40°C) [Aspergillus niger]; 6.34 mM for methyl ferulate (mutant C235S, pH 6.4, 40°C) [Aspergillus niger]
kcat: 0.79 s-1 for methyl ferulate (mutant L14F/T35I/K37I/T57I/T63I/A140T/Q121H/S163T/Q177H/V178A/Q185R/C235S, pH 6.4, 40°C) [Aspergillus niger]; 0.89 s-1 for methyl ferulate (mutant C235S, pH 6.4, 40°C) [Aspergillus niger]; 1.05 s-1 for methyl ferulate (mutant D93G/S187F, pH 6.4, 40°C) [Aspergillus niger]; 1.21 s-1 for methyl ferulate (mutant L14F/T35I/K37I/T57I/T63I/A140T/Q121H/S163T/Q177H/V178A/Q185R, pH 6.4, 40°C) [Aspergillus niger]
kcat/KM: 0.14 mM-1 s-1 for methyl ferulate (mutant C235S, pH 6.4, 40°C) [Aspergillus niger]; 0.195 mM-1 s-1 for methyl ferulate (mutant L14F/T35I/K37I/T57I/T63I/A140T/Q121H/S163T/Q177H/V178A/Q185R/C235S, pH 6.4, 40°C) [Aspergillus niger]; 0.29 mM-1 s-1 for methyl ferulate (mutant D93G/S187F, pH 6.4, 40°C) [Aspergillus niger]; 0.305 mM-1 s-1 for methyl ferulate (mutant L14F/T35I/K37I/T57I/T63I/A140T/Q121H/S163T/Q177H/V178A/Q185R, pH 6.4, 40°C) [Aspergillus niger]
Function: homology-based modelling, overview [Aspergillus niger]
Variants: A140T (random mutagenesis, the mutant shows 2.4fold increased thermostability compared to the mutant D93G/S187F) [Aspergillus niger]; C235S (random mutagenesis, the mutant shows 3.2fold increased thermostability compared to the mutant D93G/S187F) [Aspergillus niger]; D93G (site-directed mutagenesis, the mutant shows increased thermostability compared to the wild-type enzyme) [Aspergillus niger]; D93G/S187F (site-directed mutagenesis, the mutant shows 10fold increased activity compared to the wild-type enzyme) [Aspergillus niger]; G69A (random mutagenesis, the mutant shows unaltered thermostability compared to the mutant D93G/S187F) [Aspergillus niger]; K37I (random mutagenesis, the mutant shows 2.5fold increased thermostability compared to the mutant D93G/S187F) [Aspergillus niger]; K37I/G69A (random mutagenesis, the mutant shows 2.5fold increased thermostability compared to the mutant D93G/S187F) [Aspergillus niger]; L14F (random mutagenesis, the mutant shows 2.0fold increased thermostability compared to the mutant D93G/S187F) [Aspergillus niger]; L14F/T35I/K37I/T57I/T63I/A140T/Q121H/S163T/Q177H/V178A/Q185R (the mutant shows altered kinetics compared to the mutant D93G/S187F) [Aspergillus niger]; L14F/T35I/K37I/T57I/T63I/A140T/Q121H/S163T/Q177H/V178A/Q185R/C235S (the mutant shows altered kinetics compared to the mutant D93G/S187F) [Aspergillus niger]; identification of mutations beneficial to the thermostability of the nezyme, screening a random mutagenesis library constructed in Pichia pastoris [Aspergillus niger]; Q121H (random mutagenesis, the mutant shows 1.8fold increased thermostability compared to the mutant D93G/S187F) [Aspergillus niger]; Q177H (random mutagenesis, the mutant shows 2.0fold increased thermostability compared to the mutant D93G/S187F) [Aspergillus niger]; Q185R (random mutagenesis, the mutant shows 2.5fold increased thermostability compared to the mutant D93G/S187F) [Aspergillus niger]; S163T (random mutagenesis, the mutant shows 3.6fold increased thermostability compared to the mutant D93G/S187F) [Aspergillus niger]; S187F (site-directed mutagenesis, the mutant shows increased thermostability compared to the wild-type enzyme) [Aspergillus niger]; T35I (random mutagenesis, the mutant shows 3.4fold increased thermostability compared to the mutant D93G/S187F) [Aspergillus niger]; T57I (random mutagenesis, the mutant shows 1.4fold increased thermostability compared to the mutant D93G/S187F) [Aspergillus niger]; T57I/V178A (random mutagenesis, the mutant 2.3fold shows increased thermostability compared to the mutant D93G/S187F) [Aspergillus niger]; T63I (random mutagenesis, the mutant shows 2.5fold increased thermostability compared to the mutant D93G/S187F) [Aspergillus niger]; V178A (random mutagenesis, the mutant shows 1.6fold increased thermostability compared to the mutant D93G/S187F) [Aspergillus niger]
pH optimum: 6.4 (assay at) [Aspergillus niger]
Temperature optimum: 40 °C (assay at) [Aspergillus niger]
Thermal stability: mutations T57I, V178A, and K37I are beneficial to the thermostability of AnFaeA with 1.5-3fold improvement in half-life [Aspergillus niger]; 55 °C (half-life of mutant D93G/S187F is 4.7 min, half-lives of mutants with further increased thermostability, best is mutant S163T with a half-life of 16.9 min, overview) [Aspergillus niger]; 63 °C (30 min, mutant D93G/S187F shows a loss of around 70-80% activity, mutant C235S shows a loss of about 10% activity) [Aspergillus niger]
Names used: AnFaeA [Aspergillus niger]; feruloyl esterase A [Aspergillus niger]

Debeire, P.; Khoune, P.; Jeltsch, J.M.; Phalip, V. Product patterns of a feruloyl esterase from Aspergillus nidulans on large feruloyl-arabino-xylo-oligosaccharides from wheat bran (2012), Biores. Technol., 119, 425-428.
Organisms: Aspergillus nidulans
Protein: faeC (Q5B2G3)
Substrates and products: feruloyl arabino-xylo-oligosaccharides + H2O -> ? (from wheat bran; product: product pattern, overview); methyl ferulate + H2O -> methanol + ferulate; the feruloyl esterase shows similar specific activity but an affinity about 3.5fold higher towards feruloyl oligosaccharides than towards methyl ferulate. The esterase is able to hydrolyze the largest feruloyl oligosaccharides and therefore can act alone on feruloyled xylans
KM: 0.23-0.32 mM for feruloyl arabino-xylo-oligosaccharides (recombinant His-tagged enzyme, pH 7.0, 37°C); 0.96 mM for methyl ferulate (recombinant His-tagged enzyme, pH 7.0, 37°C)
kcat: 9.5-11.8 s-1 for feruloyl arabino-xylo-oligosaccharides (recombinant His-tagged enzyme, pH 7.0, 37°C); 10.1 s-1 for methyl ferulate (recombinant His-tagged enzyme, pH 7.0, 37°C)
kcat/KM: 10.5 mM-1 s-1 for methyl ferulate (recombinant His-tagged enzyme, pH 7.0, 37°C); 29.7-51.3 mM-1 s-1 for feruloyl arabino-xylo-oligosaccharides (recombinant His-tagged enzyme, pH 7.0, 37°C)
Specific activity: 20.3-25.4 µmol/min/mg (substrate feruloyl arabino-xylo-oligosaccharides, recombinant His-tagged enzyme, pH 7.0, 37°C); 21.7 µmol/min/mg (substrate methyl ferulate, recombinant His-tagged enzyme, pH 7.0, 37°C)
pH optimum: 7 (assay at)
Temperature optimum: 37 °C (assay at)
Cloning: expression of His-tagged enzyme in Pichia pastoris
Purification: recombinant His-tagged enzyme from Pichia pastoris by ammonium sulfate fractionation and metal chelating affinity chromatography, to homogeneity
Application: the feruloyl esterase from Aspergillus nidulans can be useful for the enzymatic deconstruction of xylans in plant cell walls
Names used: FAE

Badhan, A.; Jin, L.; Wang, Y.; Han, S.; Kowalczys, K.; Brown, D.C.; Ayala, C.J.; Latoszek-Green, M.; Miki, B.; Tsang, A.; McAllister, T. Expression of a fungal ferulic acid esterase in alfalfa modifies cell wall digestibility (2014), Biotechnol. Biofuels, 7, 39.
Organisms: Aspergillus niger
Protein: faeB (Q8WZI8) (faeB (Q8WZI8): gene faeB)
Substrates and products: ethyl ferulate + H2O -> ethanol + ferulate
Function: physiological function (expression in Medicago sativa and Nicotiana tabacum using different signaling peptides to target type B ferulic acid esterase proteins to the apoplast, chloroplast, endoplasmic reticulum and vacuole. In Nicotiana leaves, the protein accumulates at high levels in all target sites, except chloroplast. Stable transformed lines of alfalfa possess modified cell wall morphology and composition with a reduction in ester linkages and elevated lignin content. These are more recalcitrant to digestion by mixed ruminal microorganisms. Delignification by alkaline peroxide treatment followed by exposure to a commercial cellulase mixture results in higher glucose release from transgenic lines as compared to the control line)
Localisation: extracellular (18 amino acids in the Nterminus function as a signal peptide that aides in the secretion of the enzyme)
Variants: transgenic alflafa plants expressing the enzyme possess modified cell wall morphology and composition with a reduction in ester linkages and elevated lignin content, they are more recalcitrant to digestion by mixed ruminal microorganisms, phenotypes, detailed overview
pH optimum: 7.2 (assay at)
Temperature optimum: 30 °C (assay at)
Cloning: gene faeB, subcloned into pEACH vector without its own N-terminal signal peptide coding region, but containing different signaling peptides to target the enzyme to the apoplast, chloroplast, endoplasmic reticulum, and vacuole. Four constructs harboring faeB are transiently expressed in Nicotiana tabacum leaves, with the enzyme accumulating at high levels in all target sites, except chloroplast. Stable expression in Medicago sativa using Agrobacterium tumefaciens strain LBA4404 transformation method
Names used: FAEB; ferulic acid esterase; feruloyl esterase B; type B ferulic acid esterase

Kumar, C.G.; Kamle, A.; Kamal, A. Purification and biochemical characterization of feruloyl esterases from Aspergillus terreus MTCC 11096 (2013), Biotechnol. Prog., 29, 924-932.
Organisms: Aspergillus terreus, Aspergillus terreus MTCC 11096
Protein: faeA (Q0CBM7) (isolated from the soils of agricultural fields cultivating sweet sorghum, type C isozyme AtFAE-2; isolated from the soils of agricultural fields cultivating sweet sorghum, type C isozyme AtFAE-3; faeA (Q0CBM7): isolated from the soils of agricultural fields cultivating sweet sorghum, type A isozyme AtFAE-1) [Aspergillus terreus, Aspergillus terreus MTCC 11096]
Substrates and products: methyl ferulate + H2O -> methanol + ferulate [Aspergillus terreus, Aspergillus terreus MTCC 11096]; release of ferulic acid from destarched maize bran, substrate specificity of isozyme AtFAE-1 for diverse ester substrates, overview [Aspergillus terreus, Aspergillus terreus MTCC 11096]; release of ferulic acid from destarched maize bran, substrate specificity of isozyme AtFAE-2 for diverse ester substrates, overview [Aspergillus terreus, Aspergillus terreus MTCC 11096]; release of ferulic acid from destarched maize bran, substrate specificity of isozyme AtFAE-3 for diverse ester substrates, overview [Aspergillus terreus, Aspergillus terreus MTCC 11096]
Metals and ions: Ca2+ has no significant effect on the enzyme activity [Aspergillus terreus]
Inhibitors (-): Cu2+ [Aspergillus terreus]; Fe2+ [Aspergillus terreus]; Fe3+ [Aspergillus terreus]; Hg2+ (complete inhibition at 1 mM; complete inhibition at 1 mM) [Aspergillus terreus]; K+ [Aspergillus terreus]; Mg2+ [Aspergillus terreus]; PMSF (complete inhibition at 1 mM; complete inhibition at 1 mM) [Aspergillus terreus]
Specific activity: 263.3 µmol/min/mg (purified isozyme, pH 5.0, 40°C) [Aspergillus terreus]; 275.5 µmol/min/mg (purified isozyme, pH 5.0, 40°C) [Aspergillus terreus]; 317.7 µmol/min/mg (purified isozyme, pH 5.0, 40°C) [Aspergillus terreus]
Subunits: x * 76000, SDS-PAGE [Aspergillus terreus]; x * 36000, SDS-PAGE [Aspergillus terreus]; x * 23000, SDS-PAGE [Aspergillus terreus]
Molecular weight: 23000 Da (x * 23000, SDS-PAGE) [Aspergillus terreus]; 36000 Da (x * 36000, SDS-PAGE) [Aspergillus terreus]; 76000 Da (x * 76000, SDS-PAGE) [Aspergillus terreus]
pH optimum: 5 [Aspergillus terreus]
pH range: 5-8 (over 50% of maximal activity within this range) [Aspergillus terreus]; 5-6 (over 50% of maximal activity within this range) [Aspergillus terreus]
Temperature optimum: 40 °C [Aspergillus terreus]; 50 °C [Aspergillus terreus]
pH stability: 3-8 (purified isozyme AtFAE-1, 4 h incubation at 50°C, over 50% activity remaining. After 12 h incubation, the enzyme is more stable in acidic to neutral conditions than in alkaline conditions) [Aspergillus terreus]; 3-8 (purified isozyme AtFAE-2, 4 h incubation at 40°C, over 50% activity remaining. After 12 h incubation, the enzyme is more stable in acidic to neutral conditions than in alkaline conditions) [Aspergillus terreus]; 3-8 (purified isozyme AtFAE-3, 4 h incubation at 50°C, over 50% activity remaining. After 12 h incubation, the enzyme is more stable in acidic to neutral conditions than in alkaline conditions) [Aspergillus terreus]
Thermal stability: 40 °C (purified isozyme AtFAE-2, 4 h incubation at pH 3.0-8.0, over 50% activity remaining) [Aspergillus terreus]; 40 °C (purified isozyme AtFAE-3, 4 h incubation at pH 3.0-8.0, over 50% activity remaining) [Aspergillus terreus]; 50 °C (purified isozyme AtFAE-1, 4 h incubation at pH 3.0-8.0, over 50% activity remaining) [Aspergillus terreus]
Purification: native isozyme AtFAE-1 67fold from strain MTCC 11096 by ammonium sulfate fractionation, anion exchange and hydrophobic interaction chromatography [Aspergillus terreus]; native isozyme AtFAE-2 58fold from strain MTCC 11096 by ammonium sulfate fractionation, anion exchange and hydrophobic interaction chromatography, and gel filtration [Aspergillus terreus]; native isozyme AtFAE-3 56fold from strain MTCC 11096 by ammonium sulfate fractionation, anion exchange and hydrophobic interaction chromatography, and gel filtration [Aspergillus terreus]
Names used: AtFAE-1 [Aspergillus terreus]; AtFAE-2 [Aspergillus terreus]; AtFAE-3 [Aspergillus terreus]

Gong, Y.; Yin, X.; Tang, C.; Wu, M.; Zeng, Y. Synergistic effect of feruloyl esterase and xylanase from Aspergillus usamii in preparation of ferulic acid by degradation of wheat bran (2014), Chin. J. Biol., 27, 262-266.
Organisms: Aspergillus usamii
Substrates and products: destarched wheat bran + H2O -> ? (substrate is used for preparation of ferulic acid, synergistic effect of feruloyl esterase and xylanase from Aspergillus usamii, method development, overview)
pH optimum: 5 (assay at)
Temperature optimum: 40 °C (assay at)
Cloning: recombinant expresion in Pichia pastoris strain GS115
Application: synthesis (the enzyme is used for preparation of ferulic acid, synergistic effect of feruloyl esterase and xylanase from Aspergillus usamii in preparation of ferulic acid by degradation of wheat bran)
Names used: AusFaeA